mitochondrial protein MBA1
KEGG ortholog K17801
Symbol: MBA1

Functional classification
* KEGG Orthology (KO) > Brite Hierarchies > Protein families: genetic information processing > Mitochondrial biogenesis
* Mitochondrial biogenesis > Mitochondrial protein import machinery > Inner mambrane > Other inner membrane factors
* Mitochondrial biogenesis > Mitochondrial quality control factors > Mitochondrial respiratory chain complex assembly factors > Complex-IV assembly factors

Genes in model organisms
* Saccharomyces cerevisiae (budding yeast): MBA1
* Schizosaccharomyces pombe (fission yeast): mba1

References
* Preuss M et al. Mba1, a novel component of the mitochondrial protein export machinery of the yeast Saccharomyces cerevisiae. J Cell Biol 153:1085-96 (2001) doi:10.1083/jcb.153.5.1085
